Category: G-protein coupled receptor 1
Organism: Homo sapiens
Source: UniProt family, family

Members (727):
- ACKR1, ACKR2, ACKR3, ACKR4, ADORA1, ADORA2A, ADORA2B, ADORA3, ADRA1A, ADRA1B, ADRA1D, ADRA2A, ADRA2B, ADRA2C, ADRB1, ADRB2, ADRB3, AGTR1, AGTR2, APLNR, AVPR1A, AVPR1B, AVPR2, BDKRB1, BDKRB2, BRS3, C3AR1, C5AR1, C5AR2, CCKAR, CCKBR, CCR1, CCR10, CCR2, CCR3, CCR4, CCR5, CCR6, CCR7, CCR8, CCR9, CCRL2, CHRM1, CHRM2, CHRM3, CHRM4, CHRM5, CNR1, CNR2, CX3CR1
- CXCR1, CXCR2, CXCR3, CXCR4, CXCR5, CXCR6, CYSLTR1, CYSLTR2, DRD1, DRD2, DRD3, DRD4, DRD5, EDNRA, EDNRB, F2R, F2RL1, F2RL2, F2RL3, FFAR1, FFAR2, FFAR3, FFAR4, FPR1, FPR2, FPR3, FSHR, GALR1, GALR2, GALR3, GHSR, GNRHR, GNRHR2, GPBAR1, GPER1, GPR101, GPR119, GPR12, GPR132, GPR135, GPR139, GPR141, GPR142, GPR146, GPR148, GPR149, GPR15, GPR150, GPR151, GPR152
- GPR153, GPR160, GPR161, GPR162, GPR17, GPR171, GPR173, GPR174, GPR176, GPR18, GPR182, GPR183, GPR19, GPR20, GPR21, GPR22, GPR25, GPR26, GPR27, GPR3, GPR31, GPR32, GPR32P1, GPR33, GPR34, GPR35, GPR37, GPR37L1, GPR39, GPR4, GPR42, GPR45, GPR50, GPR52, GPR55, GPR6, GPR61, GPR62, GPR63, GPR65, GPR68, GPR75, GPR78, GPR82, GPR83, GPR84, GPR85, GPR87, GPR88, GRPR
- HCAR1, HCAR2, HCAR3, HCRTR1, HCRTR2, HRH1, HRH2, HRH3, HRH4, HTR1A, HTR1B, HTR1D, HTR1E, HTR1F, HTR2A, HTR2B, HTR2C, HTR4, HTR5A, HTR6, HTR7, KISS1R, LGR4, LGR5, LGR6, LHCGR, LPAR1, LPAR2, LPAR3, LPAR4, LPAR5, LPAR6, LTB4R, LTB4R2, MAS1, MAS1L, MC1R, MC2R, MC3R, MC4R, MC5R, MCHR1, MCHR2, MLNR, MRGPRD, MRGPRE, MRGPRF, MRGPRG, MRGPRX1, MRGPRX2
- MRGPRX3, MRGPRX4, MTNR1A, MTNR1B, NMBR, NMUR1, NMUR2, NPBWR1, NPBWR2, NPFFR1, NPFFR2, NPSR1, NPY1R, NPY2R, NPY4R, NPY4R2, NPY5R, NPY6R, NTSR1, NTSR2, OPN1LW, OPN1MW, OPN1MW2, OPN1MW3, OPN1SW, OPN3, OPN4, OPN5, OPRD1, OPRK1, OPRL1, OPRM1, OR10A2, OR10A3, OR10A4, OR10A5, OR10A6, OR10A7, OR10AC1, OR10AD1, OR10AG1, OR10C1, OR10D3, OR10D4P, OR10G2, OR10G3, OR10G4, OR10G6, OR10G7, OR10G8
- OR10G9, OR10H1, OR10H2, OR10H3, OR10H4, OR10H5, OR10J1, OR10J3, OR10J4, OR10J5, OR10J6P, OR10K1, OR10K2, OR10P1, OR10Q1, OR10R2, OR10S1, OR10T2, OR10V1, OR10W1, OR10X1, OR10Z1, OR11A1, OR11G2, OR11H1, OR11H12, OR11H2, OR11H4, OR11H6, OR11H7, OR11L1, OR12D1, OR12D2, OR12D3, OR13A1, OR13C2, OR13C3, OR13C4, OR13C5, OR13C6P, OR13C7, OR13C8, OR13C9, OR13D1, OR13F1, OR13G1, OR13H1, OR13J1, OR14A16, OR14A2
- OR14C36, OR14I1, OR14J1, OR14K1, OR14L1, OR1A1, OR1A2, OR1B1, OR1C1, OR1D2, OR1D4, OR1D5, OR1E1, OR1E2, OR1E3, OR1F1, OR1F12P, OR1F2P, OR1G1, OR1I1, OR1J1, OR1J2, OR1J4, OR1K1, OR1L1, OR1L3, OR1L4, OR1L6, OR1L8, OR1M1, OR1N1, OR1N2, OR1P1, OR1Q1, OR1S1, OR1S2, OR2A1, OR2A12, OR2A14, OR2A2, OR2A25, OR2A4, OR2A5, OR2A7, OR2AE1, OR2AG1, OR2AG2, OR2AJ1, OR2AK2, OR2AP1
- OR2AT4, OR2B11, OR2B2, OR2B3, OR2B6, OR2B8, OR2C1, OR2C3, OR2D2, OR2D3, OR2F1, OR2F2, OR2G2, OR2G3, OR2G6, OR2H1, OR2H2, OR2I1, OR2J1, OR2J2, OR2J3, OR2K2, OR2L13, OR2L2, OR2L3, OR2L5, OR2L8, OR2M2, OR2M3, OR2M4, OR2M5, OR2M7, OR2S2, OR2T1, OR2T10, OR2T11, OR2T12, OR2T2, OR2T27, OR2T29, OR2T3, OR2T33, OR2T34, OR2T35, OR2T4, OR2T5, OR2T6, OR2T7, OR2T8, OR2V1
- OR2V2, OR2W1, OR2W3, OR2W5P, OR2W6P, OR2Y1, OR2Z1, OR3A1, OR3A2, OR3A3, OR3A4P, OR4A15, OR4A16, OR4A47, OR4A4P, OR4A5, OR4A8, OR4B1, OR4C11, OR4C12, OR4C13, OR4C15, OR4C16, OR4C3, OR4C45, OR4C46, OR4C5, OR4C6, OR4D1, OR4D10, OR4D11, OR4D2, OR4D5, OR4D6, OR4D9, OR4E1, OR4E2, OR4F15, OR4F17, OR4F21, OR4F3, OR4F4, OR4F5, OR4F6, OR4K1, OR4K13, OR4K14, OR4K15, OR4K17, OR4K2
- OR4K3, OR4K5, OR4L1, OR4M1, OR4M2, OR4M2B, OR4N2, OR4N4, OR4N4C, OR4N5, OR4P4, OR4Q2, OR4Q3, OR4S1, OR4S2, OR4X1, OR4X2, OR51A2, OR51A4, OR51A7, OR51B2, OR51B4, OR51B5, OR51B6, OR51C1, OR51D1, OR51E1, OR51E2, OR51F1, OR51F2, OR51G1, OR51G2, OR51H1, OR51I1, OR51I2, OR51J1, OR51L1, OR51M1, OR51Q1, OR51S1, OR51T1, OR51V1, OR52A1, OR52A4P, OR52A5, OR52B2, OR52B4, OR52B6, OR52D1, OR52E1
- OR52E2, OR52E4, OR52E5, OR52E6, OR52E8, OR52H1, OR52I1, OR52I2, OR52J3, OR52K1, OR52K2, OR52L1, OR52L2P, OR52M1, OR52N1, OR52N2, OR52N4, OR52N5, OR52P1, OR52R1, OR52W1, OR52Z1P, OR56A1, OR56A3, OR56A4, OR56A5, OR56B1, OR56B2, OR56B4, OR5A1, OR5A2, OR5AC1, OR5AC2, OR5AK2, OR5AK3P, OR5AL1, OR5AN1, OR5AP2, OR5AR1, OR5AS1, OR5AU1, OR5B12, OR5B17, OR5B2, OR5B21, OR5B3, OR5BS1, OR5C1, OR5D13, OR5D14
- OR5D16, OR5D18, OR5F1, OR5G3, OR5H1, OR5H14, OR5H15, OR5H2, OR5H6, OR5H8, OR5I1, OR5J2, OR5K1, OR5K2, OR5K3, OR5K4, OR5L1, OR5L2, OR5M1, OR5M10, OR5M11, OR5M3, OR5M8, OR5M9, OR5P2, OR5P3, OR5T1, OR5T2, OR5T3, OR5V1, OR5W2, OR6A2, OR6B1, OR6B2, OR6B3, OR6C1, OR6C2, OR6C3, OR6C4, OR6C6, OR6C65, OR6C68, OR6C70, OR6C74, OR6C75, OR6C76, OR6F1, OR6J1, OR6K2, OR6K3
- OR6K6, OR6M1, OR6N1, OR6N2, OR6P1, OR6Q1, OR6S1, OR6T1, OR6V1, OR6X1, OR6Y1, OR7A10, OR7A17, OR7A2P, OR7A5, OR7C1, OR7C2, OR7D2, OR7D4, OR7E24, OR7G1, OR7G2, OR7G3, OR8A1, OR8B12, OR8B2, OR8B3, OR8B4, OR8B8, OR8D1, OR8D2, OR8D4, OR8G1, OR8G2P, OR8G3, OR8G5, OR8H1, OR8H2, OR8H3, OR8I2, OR8J1, OR8J2, OR8J3, OR8K1, OR8K3, OR8K5, OR8S1, OR8U1, OR8U3, OR8U8
- OR8U9, OR9A1P, OR9A2, OR9A4, OR9G1, OR9G4, OR9G9, OR9H1, OR9I1, OR9K2, OR9Q1, OR9Q2, OXER1, OXGR1, OXTR, P2RY1, P2RY10, P2RY11, P2RY12, P2RY13, P2RY14, P2RY2, P2RY4, P2RY6, P2RY8, PRLHR, PROKR1, PROKR2, PTAFR, PTGDR, PTGDR2, PTGER1, PTGER2, PTGER3, PTGER4, PTGFR, PTGIR, QRFPR, RGR, RHO, RRH, RXFP1, RXFP2, RXFP3, RXFP4, S1PR1, S1PR2, S1PR3, S1PR4, S1PR5
- SSTR1, SSTR2, SSTR3, SSTR4, SSTR5, SUCNR1, TAAR1, TAAR2, TAAR3P, TAAR5, TAAR6, TAAR8, TAAR9, TACR1, TACR2, TACR3, TBXA2R, TRHR, TSHR, UTS2R, VN1R1, VN1R17P, VN1R2, VN1R3, VN1R4, VN1R5, XCR1